# L-allo-isoleucine:[peptidyl-carrier protein] ligase (AMP-forming)
KEGG reaction R11084

[Equation]
ATP + L-allo-Isoleucine + Peptidyl-carrier protein <=> AMP + Diphosphate + L-allo-Isoleucyl-[peptidyl-carrier protein]

[Compounds]
* ATP (C00002, C10H16N5O13P3)
* Diphosphate (C00013, H4P2O7)
* AMP (C00020, C10H14N5O7P)
* L-allo-Isoleucine (C21096, C6H13NO2)
* Peptidyl-carrier protein (C21097, HSR)
* L-allo-Isoleucyl-[peptidyl-carrier protein] (C21098, C6H12NOSR)

[Substrate-product pairs]
* Peptidyl-carrier protein / L-allo-Isoleucyl-[peptidyl-carrier protein] (RC00039)
* L-allo-Isoleucine / L-allo-Isoleucyl-[peptidyl-carrier protein] (RC00137)

[Enzymes]
* L-allo-isoleucine---holo-[CmaA peptidyl-carrier protein] ligase (EC 6.2.1.46)

[Orthologs]
* coronamic acid synthetase CmaA, adenylation and thiolation didomain protein (cmaA, K15646)

[Comment]
* Peptidyl-carrier protein is pcp domain of the enzyme itself.

[Cross-references]
* RHEA: 45627
